Module: Meromycolic acid biosynthesis, initiation and elongation FAS II (KasA and KasB)
KEGG module M00886
Class: Pathway modules > Lipid metabolism > Fatty acid metabolism

## Reaction steps
1. Acetyl-CoA => Malonyl-CoA. ATP + Acetyl-CoA + HCO3- <=> ADP + Orthophosphate + Malonyl-CoA (R00742, EC 6.4.1.2); catalysed by acetyl-CoA/propionyl-CoA/long-chain acyl-CoA carboxylase, biotin carboxylase, biotin carboxyl carrier protein (bccA, pccA, K11263), acetyl-CoA/propionyl-CoA carboxylase carboxyl transferase subunit (accD6, K18472).
2. Malonyl-CoA + Acyl-carrier protein => Malonyl-[acyl-carrier protein]. Malonyl-CoA + Acyl-carrier protein <=> CoA + Malonyl-[acyl-carrier protein] (R01626, EC 2.3.1.39, 2.3.1.85, 2.3.1.86); catalysed by [acyl-carrier-protein] S-malonyltransferase (fabD, MCAT, K00645). Genes: human MCAT; budding yeast MCT1; Arabidopsis EMB3147; E. coli fabD.
3. Long-chain acyl-CoA + Malonyl-[acyl-carrier protein] => Long-chain 3-oxoacyl-[acyl-carrier protein]. Long-chain acyl-CoA + Malonyl-[acyl-carrier protein] <=> Long-chain 3-oxoacyl-[acyl-carrier protein] + CoA + CO2 (R13257, EC 2.3.1.301); catalysed by mycobacterial beta-ketoacyl-[acyl-carrier protein] synthase III (mtfabH, K11608).
4. From the product of step 2: Long-chain acyl-[acyl-carrier protein] + Malonyl-[acyl-carrier protein] => Long-chain 3-oxoacyl-[acyl-carrier protein]. Long-chain acyl-[acyl-carrier protein] + Malonyl-[acyl-carrier protein] <=> Long-chain 3-oxoacyl-[acyl-carrier protein] + CO2 + Acyl-carrier protein (R13258, EC 2.3.1.293); catalysed by meromycolic acid 3-oxoacyl-[acyl-carrier protein] synthase I (kasA, K11609).
5. Long-chain 3-oxoacyl-[acyl-carrier protein] => Long-chain (3R)-3-hydroxyacyl-[acyl-carrier protein]. Long-chain (3R)-3-hydroxyacyl-[acyl-carrier protein] + NADP+ <=> Long-chain 3-oxoacyl-[acyl-carrier protein] + NADPH + H+ (R13259, EC 1.1.1.-); catalysed by meromycolic acid 3-oxoacyl-[acyl-carrier protein] reductase (mabA, K11610).
6. Long-chain (3R)-3-hydroxyacyl-[acyl-carrier protein] => Long-chain trans-2-enoyl-[acyl-carrier protein]. Long-chain (3R)-3-hydroxyacyl-[acyl-carrier protein] <=> Long-chain trans-2-enoyl-[acyl-carrier protein] + H2O (R13260, EC 4.2.1.-); catalysed by meromycolic acid (3R)-3-hydroxyacyl-[acyl-carrier protein] dehydratase HadA (hadA, K27071), meromycolic acid (3R)-3-hydroxyacyl-[acyl-carrier protein] dehydratase HadB (hadB, K27072).
7. Long-chain trans-2-enoyl-[acyl-carrier protein] => Long-chain acyl-[acyl-carrier protein]. Long-chain acyl-[acyl-carrier protein] + NAD+ <=> Long-chain trans-2-enoyl-[acyl-carrier protein] + NADH + H+ (R13261, EC 1.3.1.118); catalysed by meromycolic acid enoyl-[acyl-carrier protein] reductase (inhA, K11611).
8. From the product of step 2: Very-long-chain acyl-[acyl-carrier protein] + Malonyl-[acyl-carrier protein] => Very-long-chain 3-oxoacyl-[acyl-carrier protein]. Very-long-chain acyl-[acyl-carrier protein] + Malonyl-[acyl-carrier protein] <=> Very-long-chain 3-oxoacyl-[acyl-carrier protein] + CO2 + Acyl-carrier protein (R13262, EC 2.3.1.293); catalysed by meromycolic acid 3-oxoacyl-[acyl-carrier protein] synthase I (kasA, K11609).
9. Very-long-chain 3-oxoacyl-[acyl-carrier protein] => Very-long-chain (3R)-3-hydroxyacyl-[acyl-carrier protein]. Very-long-chain (3R)-3-hydroxyacyl-[acyl-carrier protein] + NADP+ <=> Very-long-chain 3-oxoacyl-[acyl-carrier protein] + NADPH + H+ (R13263, EC 1.1.1.-); catalysed by meromycolic acid 3-oxoacyl-[acyl-carrier protein] reductase (mabA, K11610).
10. Very-long-chain (3R)-3-hydroxyacyl-[acyl-carrier protein] => Very-long-chain trans-2-enoyl-[acyl-carrier protein]. Very-long-chain (3R)-3-hydroxyacyl-[acyl-carrier protein] <=> Very-long-chain trans-2-enoyl-[acyl-carrier protein] + H2O (R13264, EC 4.2.1.-); catalysed by meromycolic acid (3R)-3-hydroxyacyl-[acyl-carrier protein] dehydratase HadA (hadA, K27071), meromycolic acid (3R)-3-hydroxyacyl-[acyl-carrier protein] dehydratase HadB (hadB, K27072).
11. Very-long-chain trans-2-enoyl-[acyl-carrier protein] => Very-long-chain acyl-[acyl-carrier protein]. Very-long-chain acyl-[acyl-carrier protein] + NAD+ <=> Very-long-chain trans-2-enoyl-[acyl-carrier protein] + NADH + H+ (R13265, EC 1.3.1.118); catalysed by meromycolic acid enoyl-[acyl-carrier protein] reductase (inhA, K11611).
12. From the product of step 2: Ultra-long-chain mono-unsaturated acyl-[acyl-carrier protein] + Malonyl-[acyl-carrier protein] => Ultra-long-chain mono-unsaturated 3-oxo-fatty acyl-[acyl-carrier protein]. Ultra-long-chain mono-unsaturated acyl-[acyl-carrier protein] + Malonyl-[acyl-carrier protein] <=> Ultra-long-chain mono-unsaturated 3-oxo-fatty acyl-[acyl-carrier protein] + CO2 + Acyl-carrier protein (R13266, EC 2.3.1.293); catalysed by meromycolic acid 3-oxoacyl-[acyl-carrier protein] synthase I (kasA, K11609).
13. Ultra-long-chain mono-unsaturated 3-oxo-fatty acyl-[acyl-carrier protein] => Ultra-long-chain mono-unsaturated (3R)-3-hydroxyacyl-[acyl-carrier protein]. Ultra-long-chain mono-unsaturated (3R)-3-hydroxyacyl-[acyl-carrier protein] + NADP+ <=> Ultra-long-chain mono-unsaturated 3-oxo-fatty acyl-[acyl-carrier protein] + NADPH + H+ (R13267, EC 1.1.1.-); catalysed by meromycolic acid 3-oxoacyl-[acyl-carrier protein] reductase (mabA, K11610).
14. Ultra-long-chain mono-unsaturated (3R)-3-hydroxyacyl-[acyl-carrier protein] => Ultra-long-chain mono-unsaturated trans-2-enoyl-[acyl-carrier protein]. Ultra-long-chain mono-unsaturated (3R)-3-hydroxyacyl-[acyl-carrier protein] <=> Ultra-long-chain mono-unsaturated trans-2-enoyl-[acyl-carrier protein] + H2O (R13268, EC 4.2.1.-); catalysed by meromycolic acid (3R)-3-hydroxyacyl-[acyl-carrier protein] dehydratase HadA (hadA, K27071), meromycolic acid (3R)-3-hydroxyacyl-[acyl-carrier protein] dehydratase HadB (hadB, K27072).
15. Ultra-long-chain mono-unsaturated trans-2-enoyl-[acyl-carrier protein] => Ultra-long-chain mono-unsaturated acyl-[acyl-carrier protein]. Ultra-long-chain mono-unsaturated acyl-[acyl-carrier protein] + NAD+ <=> Ultra-long-chain mono-unsaturated trans-2-enoyl-[acyl-carrier protein] + NADH + H+ (R13269, EC 1.3.1.118); catalysed by meromycolic acid enoyl-[acyl-carrier protein] reductase (inhA, K11611).
16. From the product of step 2: Ultra-long-chain di-unsaturated acyl-[acyl-carrier protein] + Malonyl-[acyl-carrier protein] => Ultra-long-chain di-unsaturated 3-oxo-fatty acyl-[acyl-carrier protein]. Ultra-long-chain di-unsaturated acyl-[acyl-carrier protein] + Malonyl-[acyl-carrier protein] <=> Ultra-long-chain di-unsaturated 3-oxo-fatty acyl-[acyl-carrier protein] + CO2 + Acyl-carrier protein (R13270, EC 2.3.1.294); catalysed by meromycolic acid 3-oxoacyl-[acyl-carrier protein] synthase II (kasB, K27070).
17. Ultra-long-chain di-unsaturated 3-oxo-fatty acyl-[acyl-carrier protein] => Ultra-long-chain di-unsaturated (3R)-3-hydroxyacyl-[acyl-carrier protein]. Ultra-long-chain di-unsaturated (3R)-3-hydroxyacyl-[acyl-carrier protein] + NADP+ <=> Ultra-long-chain di-unsaturated 3-oxo-fatty acyl-[acyl-carrier protein] + NADPH + H+ (R13271, EC 1.1.1.-); catalysed by meromycolic acid 3-oxoacyl-[acyl-carrier protein] reductase (mabA, K11610).
18. Ultra-long-chain di-unsaturated (3R)-3-hydroxyacyl-[acyl-carrier protein] => Ultra-long-chain di-unsaturated trans-2-enoyl-[acyl-carrier protein]. Ultra-long-chain di-unsaturated (3R)-3-hydroxyacyl-[acyl-carrier protein] <=> Ultra-long-chain di-unsaturated trans-2-enoyl-[acyl-carrier protein] + H2O (R13272, EC 4.2.1.-); catalysed by meromycolic acid (3R)-3-hydroxyacyl-[acyl-carrier protein] dehydratase HadB (hadB, K27072), meromycolic acid (3R)-3-hydroxyacyl-[acyl-carrier protein] dehydratase HadC (hadC, K27073), meromycolic acid (3R)-3-hydroxyacyl-[acyl-carrier protein] dehydratase HadD (hadD, K27074).
19. Ultra-long-chain di-unsaturated trans-2-enoyl-[acyl-carrier protein] => Ultra-long-chain di-unsaturated acyl-[acyl-carrier protein]. Ultra-long-chain di-unsaturated acyl-[acyl-carrier protein] + NAD+ <=> Ultra-long-chain di-unsaturated trans-2-enoyl-[acyl-carrier protein] + NADH + H+ (R13273, EC 1.3.1.118); catalysed by meromycolic acid enoyl-[acyl-carrier protein] reductase (inhA, K11611).

## Required orthologs, block by block
1. acyl carrier protein (acpP, acpM, K02078)
2. [complex of acetyl-CoA/propionyl-CoA/long-chain acyl-CoA carboxylase, biotin carboxylase, biotin carboxyl carrier protein (bccA, pccA, K11263) + acetyl-CoA/propionyl-CoA carboxylase carboxyl transferase subunit (accD6, K18472)], then [acyl-carrier-protein] S-malonyltransferase (fabD, MCAT, K00645)
3. mycobacterial beta-ketoacyl-[acyl-carrier protein] synthase III (mtfabH, K11608)
4. complex of meromycolic acid 3-oxoacyl-[acyl-carrier protein] synthase I (kasA, K11609) + meromycolic acid 3-oxoacyl-[acyl-carrier protein] reductase (mabA, K11610) + meromycolic acid (3R)-3-hydroxyacyl-[acyl-carrier protein] dehydratase HadA (hadA, K27071) + meromycolic acid (3R)-3-hydroxyacyl-[acyl-carrier protein] dehydratase HadB (hadB, K27072) + meromycolic acid enoyl-[acyl-carrier protein] reductase (inhA, K11611)
5. complex of meromycolic acid 3-oxoacyl-[acyl-carrier protein] synthase II (kasB, K27070) + meromycolic acid 3-oxoacyl-[acyl-carrier protein] reductase (mabA, K11610) + meromycolic acid (3R)-3-hydroxyacyl-[acyl-carrier protein] dehydratase HadB (hadB, K27072) + [meromycolic acid (3R)-3-hydroxyacyl-[acyl-carrier protein] dehydratase HadC (hadC, K27073) or meromycolic acid (3R)-3-hydroxyacyl-[acyl-carrier protein] dehydratase HadD (hadD, K27074)] + meromycolic acid enoyl-[acyl-carrier protein] reductase (inhA, K11611)

## Logical definition
K02078 (K11263+K18472 K00645) K11608 (K11609+K11610+K27071+K27072+K11611) (K27070+K11610+K27072+(K27073,K27074)+K11611)

## Organisms with the complete set
  84 genomes: Bacteria 84
  Including Mycobacterium tuberculosis H37Rv, Mycobacterium tuberculosis H37Rv, Mycobacterium tuberculosis CDC1551, Mycobacterium tuberculosis H37Ra, Mycobacterium tuberculosis F11, Mycobacterium tuberculosis KZN 1435

## Pathways
  Mycolic acid biosynthesis (map00074)
  Metabolic pathways (map01100)

## Reaction modules
  RM021  Fatty acid synthesis using malonyl-CoA

## References
  Takayama K et al. Pathway to synthesis and processing of mycolic acids in Mycobacterium tuberculosis. Clin Microbiol Rev 18:81-101 (2005) doi:10.1128/CMR.18.1.81-101.2005
  Gago G et al. Fatty acid biosynthesis in actinomycetes. FEMS Microbiol Rev 35:475-97 (2011) doi:10.1111/j.1574-6976.2010.00259.x
  Marrakchi H et al. Mycolic acids: structures, biosynthesis, and beyond. Chem Biol 21:67-85 (2014) doi:10.1016/j.chembiol.2013.11.011
  Cantaloube S et al. The Mycobacterium tuberculosis FAS-II dehydratases and methyltransferases define  the specificity of the mycolic acid elongation complexes. PLoS One 6:e29564 (2011) doi:10.1371/journal.pone.0029564
  Sacco E et al. The missing piece of the type II fatty acid synthase system from Mycobacterium tuberculosis. Proc Natl Acad Sci U S A 104:14628-33 (2007) doi:10.1073/pnas.0704132104
